A KEGG module

Reaction steps
Step 1: Progesterone => 11-Deoxycorticosterone. Progesterone + [Reduced NADPH---hemoprotein reductase] + Oxygen <=> 11-Deoxycorticosterone + [Oxidized NADPH---hemoprotein reductase] + H2O (R02213, EC 1.14.14.16); catalysed by steroid 21-monooxygenase (CYP21A, K00513). Genes: human CYP21A2.
Step 2: 11-Deoxycorticosterone => Corticosterone. 11-Deoxycorticosterone + 2 Reduced ferredoxin + Oxygen + 2 H+ <=> Corticosterone + 2 Oxidized ferredoxin + H2O (R03851, EC 1.14.15.4); catalysed by steroid 11beta-monooxygenase (CYP11B1, K00497), steroid 11beta-monooxygenase / corticosterone 18-monooxygenase (CYP11B2, K07433). Genes: human CYP11B1, CYP11B2.
Step 3: Corticosterone => 18-Hydroxycorticosterone. Corticosterone + 2 Reduced adrenal ferredoxin + Oxygen + 2 H+ <=> 18-Hydroxycorticosterone + 2 Oxidized adrenal ferredoxin + H2O (R03262, EC 1.14.15.4, 1.14.15.5); catalysed by steroid 11beta-monooxygenase / corticosterone 18-monooxygenase (CYP11B2, K07433). Genes: human CYP11B2.
Step 4: 18-Hydroxycorticosterone => Aldosterone. 18-Hydroxycorticosterone + Reduced adrenal ferredoxin + Oxygen <=> Aldosterone + Oxidized adrenal ferredoxin + 2 H2O (R03263, EC 1.14.15.4, 1.14.15.5); catalysed by steroid 11beta-monooxygenase / corticosterone 18-monooxygenase (CYP11B2, K07433). Genes: human CYP11B2.

Required orthologs, block by block
Step 1: steroid 21-monooxygenase (CYP21A, K00513)
Step 2: steroid 11beta-monooxygenase (CYP11B1, K00497) or steroid 11beta-monooxygenase / corticosterone 18-monooxygenase (CYP11B2, K07433)
Step 3: steroid 11beta-monooxygenase / corticosterone 18-monooxygenase (CYP11B2, K07433)

Logical definition
K00513 (K00497,K07433) K07433

Organisms with the complete set
* 31 genomes: Animals 31
* Including Homo sapiens (human)

This module is C21-Steroid hormone biosynthesis, progesterone => corticosterone/aldosterone.
KEGG module M00108
Class: Pathway modules > Lipid metabolism > Sterol biosynthesis

Pathways
* Steroid hormone biosynthesis (map00140)
* Metabolic pathways (map01100)
